Triacylglycerol biosynthesis in Mycobacterium tuberculosis (strain ATCC 25618 / H37Rv)

Class: Glycerolipid metabolism

Member: Putative diacyglycerol O-acyltransferase Rv0221, gene Rv0221, UniProt P9WKB7, EC 2.3.1.20
  an acyl-CoA + a 1,2-diacyl-sn-glycerol = a triacyl-sn-glycerol + CoA [RHEA:10868] PMID:15262939
  di-(9Z)-octadecenoylglycerol + (9Z)-octadecenoyl-CoA => 1,2,3-tri-(9Z-octadecenoyl)-glycerol + CoA [RHEA:45780] PMID:15262939
  Function: Catalyzes the terminal and only committed step in triacylglycerol synthesis by using diacylglycerol and fatty acyl CoA as substrates. Required for storage lipid synthesis.
  Function: Upon expression in E.coli functions weakly as a triacylglycerol synthase, making triacylglycerol (TG) from diolein and long-chain fatty acyl-CoA. Has very weak wax synthase activity, incorporating palmityl alcohol into wax esters in the presence of palmitoyl-CoA.
Member: Putative diacyglycerol O-acyltransferase Rv0895, gene Rv0895, UniProt P9WKA3, EC 2.3.1.20
  an acyl-CoA + a 1,2-diacyl-sn-glycerol = a triacyl-sn-glycerol + CoA [RHEA:10868]
  Function: Upon expression in E.coli functions very weakly as a triacylglycerol synthase, making triacylglycerol (TG) from diolein and long-chain fatty acyl-CoA. Has no wax synthase activity.
Member: Putative diacyglycerol O-acyltransferase Rv1425, gene Rv1425, UniProt P9WKC1, EC 2.3.1.20
  an acyl-CoA + a 1,2-diacyl-sn-glycerol = a triacyl-sn-glycerol + CoA [RHEA:10868]
Member: Putative diacyglycerol O-acyltransferase Rv1760, gene Rv1760, UniProt P9WKB9, EC 2.3.1.20
  an acyl-CoA + a 1,2-diacyl-sn-glycerol = a triacyl-sn-glycerol + CoA [RHEA:10868] PMID:15262939
  di-(9Z)-octadecenoylglycerol + (9Z)-octadecenoyl-CoA => 1,2,3-tri-(9Z-octadecenoyl)-glycerol + CoA [RHEA:45780] PMID:15262939
Member: Putative diacyglycerol O-acyltransferase Rv2285, gene Rv2285, UniProt P9WKB5, EC 2.3.1.20
  an acyl-CoA + a 1,2-diacyl-sn-glycerol = a triacyl-sn-glycerol + CoA [RHEA:10868] PMID:15262939
  di-(9Z)-octadecenoylglycerol + (9Z)-octadecenoyl-CoA => 1,2,3-tri-(9Z-octadecenoyl)-glycerol + CoA [RHEA:45780] PMID:15262939
Member: Putative diacyglycerol O-acyltransferase Rv2484c, gene Rv2484c, UniProt P9WKB3, EC 2.3.1.20
  an acyl-CoA + a 1,2-diacyl-sn-glycerol = a triacyl-sn-glycerol + CoA [RHEA:10868]
Member: Putative diacyglycerol O-acyltransferase Rv3087, gene Rv3087, UniProt P9WKB1, EC 2.3.1.20
  an acyl-CoA + a 1,2-diacyl-sn-glycerol = a triacyl-sn-glycerol + CoA [RHEA:10868] PMID:15262939
  di-(9Z)-octadecenoylglycerol + (9Z)-octadecenoyl-CoA => 1,2,3-tri-(9Z-octadecenoyl)-glycerol + CoA [RHEA:45780] PMID:15262939
Member: Putative diacyglycerol O-acyltransferase Rv3371, gene Rv3371, UniProt P9WKA9, EC 2.3.1.20
  an acyl-CoA + a 1,2-diacyl-sn-glycerol = a triacyl-sn-glycerol + CoA [RHEA:10868] PMID:15262939
  di-(9Z)-octadecenoylglycerol + (9Z)-octadecenoyl-CoA => 1,2,3-tri-(9Z-octadecenoyl)-glycerol + CoA [RHEA:45780] PMID:15262939
  Function: Catalyzes the terminal and only committed step in triacylglycerol synthesis by using diacylglycerol and fatty acyl CoA as substrates. Required for storage lipid synthesis.
  Function: Upon expression in E.coli functions weakly as a triacylglycerol synthase, making triacylglycerol (TG) from diolein and long-chain fatty acyl-CoA. Has no wax synthase activity to produce wax esters.
Member: Putative diacyglycerol O-acyltransferase Rv3480c, gene Rv3480c, UniProt P9WKA7, EC 2.3.1.20
  an acyl-CoA + a 1,2-diacyl-sn-glycerol = a triacyl-sn-glycerol + CoA [RHEA:10868] PMID:15262939
  di-(9Z)-octadecenoylglycerol + (9Z)-octadecenoyl-CoA => 1,2,3-tri-(9Z-octadecenoyl)-glycerol + CoA [RHEA:45780] PMID:15262939
  hexadecan-1-ol + hexadecanoyl-CoA => hexadecyl hexadecanoate + CoA [RHEA:38167] PMID:15262939
  Function: Upon expression in E.coli has a weak triacylglycerol synthase function, making triacylglycerol (TG) from diolein and long-chain fatty acyl-CoA. Also functions weakly as a wax synthase, as it incorporates palmityl alcohol into wax esters in the presence of palmitoyl-CoA.
Member: Putative diacyglycerol O-acyltransferase Rv3740c, gene Rv3740c, UniProt P9WKA5, EC 2.3.1.20
  an acyl-CoA + a 1,2-diacyl-sn-glycerol = a triacyl-sn-glycerol + CoA [RHEA:10868] PMID:15262939
  di-(9Z)-octadecenoylglycerol + (9Z)-octadecenoyl-CoA => 1,2,3-tri-(9Z-octadecenoyl)-glycerol + CoA [RHEA:45780] PMID:15262939
  hexadecan-1-ol + hexadecanoyl-CoA => hexadecyl hexadecanoate + CoA [RHEA:38167] PMID:15262939
  Function: Upon expression in E.coli has a weak triacylglycerol synthase function, making triacylglycerol (TG) from diolein and long-chain fatty acyl-CoA. Also functions weakly as a wax synthase, as it incorporates palmityl alcohol into wax esters in the presence of palmitoyl-CoA.
Member: Probable diacyglycerol O-acyltransferase tgs1, gene tgs1 (Rv3130c), UniProt P9WKC9, EC 2.3.1.20
  an acyl-CoA + a 1,2-diacyl-sn-glycerol = a triacyl-sn-glycerol + CoA [RHEA:10868] PMID:15262939
  di-(9Z)-octadecenoylglycerol + (9Z)-octadecenoyl-CoA => 1,2,3-tri-(9Z-octadecenoyl)-glycerol + CoA [RHEA:45780] PMID:15262939
  Function: Catalyzes the terminal and only committed step in triacylglycerol synthesis by using diacylglycerol and fatty acyl CoA as substrates. Required for storage lipid synthesis (Probable).
  Function: Upon expression in E.coli functions as a triacylglycerol synthase, making triacylglycerol (TG) from diolein and long-chain fatty acyl-CoA. Prefers C(26:0)-CoA over C(18:1)-CoA. TG synthesis activity increases in M.tuberculosis upon oxygen depletion and NO treatment, with concomitant accumulation of TG in inclusion bodies. As disruption of the gene encoding this protein obviates TG synthesis this seems to be the major enzyme involved in production of TG. Has no wax synthase activity to produce wax esters.
Member: Probable diacyglycerol O-acyltransferase tgs2, gene tgs2 (Rv3734c), UniProt P9WKC7, EC 2.3.1.20, 2.3.1.75
  an acyl-CoA + a 1,2-diacyl-sn-glycerol = a triacyl-sn-glycerol + CoA [RHEA:10868] PMID:15262939
  a long chain fatty alcohol + a fatty acyl-CoA = a long-chain alcohol wax ester + CoA [RHEA:38443] PMID:15262939
  di-(9Z)-octadecenoylglycerol + (9Z)-octadecenoyl-CoA => 1,2,3-tri-(9Z-octadecenoyl)-glycerol + CoA [RHEA:45780] PMID:15262939
  hexadecan-1-ol + hexadecanoyl-CoA => hexadecyl hexadecanoate + CoA [RHEA:38167] PMID:15262939
Member: Probable diacyglycerol O-acyltransferase tgs3, gene tgs3 (Rv3234c), UniProt P9WKC5, EC 2.3.1.20
  an acyl-CoA + a 1,2-diacyl-sn-glycerol = a triacyl-sn-glycerol + CoA [RHEA:10868] PMID:15262939
  di-(9Z)-octadecenoylglycerol + (9Z)-octadecenoyl-CoA => 1,2,3-tri-(9Z-octadecenoyl)-glycerol + CoA [RHEA:45780] PMID:15262939
  Function: Catalyzes the terminal and only committed step in triacylglycerol synthesis by using diacylglycerol and fatty acyl CoA as substrates. Required for storage lipid synthesis.
  Function: Upon expression in E.coli functions as a triacylglycerol synthase, making triacylglycerol (TG) from diolein and long-chain fatty acyl-CoA. Has no wax synthase activity to produce wax esters.
Member: Probable diacyglycerol O-acyltransferase Tgs4, gene tgs4 (Rv3088), UniProt P9WKC3, EC 2.3.1.20
  an acyl-CoA + a 1,2-diacyl-sn-glycerol = a triacyl-sn-glycerol + CoA [RHEA:10868] PMID:15262939
  di-(9Z)-octadecenoylglycerol + (9Z)-octadecenoyl-CoA => 1,2,3-tri-(9Z-octadecenoyl)-glycerol + CoA [RHEA:45780] PMID:15262939
  Function: Required for maintaining the appropriate mycolic acid composition and permeability of the envelope on its exposure to acidic pH. Upon expression in E.coli functions as a triacylglycerol synthase, making triacylglycerol (TG) from diolein and long-chain fatty acyl-CoA. Has very weak wax synthase activity, incorporating palmityl alcohol into wax esters in the presence of palmitoyl-CoA.
